Pathway figure: Proposed model of starch and cellulose degradation, H2 production, and ATP synthesis in Pyrococcus and Thermococcus (based partly on references , , and )
Paper: Production of Hydrogen from α-1,4- and β-1,4-Linked Saccharides by Marine Hyperthermophilic Archaea   . Daniel M. Oslowski, et al. Appl Environ Microbiol. 2011 May;77(10):3169-3173. PMC3126455, F1

Caption: Proposed model of starch and cellulose degradation, H2 production, and ATP synthesis in Pyrococcus and Thermococcus (based partly on references , , and ). The redox balance and ATP produced is per glucose molecule. The proteins are as follows: 1, β-1,4-endoglucanase; 2, cellobiose ABC transporter; 3, β-endoglucanase; 4, β-glucosidase; 5, amylopullulanase; 6, maltose ABC transporter; 7, cyclomaltodextrin glucanotransferase; 8, cyclomaltodextrin ABC transporter; 9, cyclomaltodextrinase; 10, α-amylase; 11, α-glucosidase; 12, α-glucan phosphorylase; 13, ADP-dependent hexokinase; 14, modified Embden-Meyerhof pathway; 15, pyruvate oxidoreductase; 16, acetyl-CoA synthetase; 17, hydrogenase; 18, Na+-translocating ATP synthase. Fd, electron carrier ferredoxin.
